A drug

Properties:
* Formula: C15H17N7O5S3
* Exact mass: 471.0453
* Mol weight: 471.54

Efficacy:
* Antibacterial, Cell wall biosynthesis inhibitor

Targets:
* penicillin binding protein

Pathways of the targets:
* Peptidoglycan biosynthesis (ko00550)

Class:
* Antibacterial
* DG01710  beta-Lactam antibiotic
* DG01714  Cephalosporin skeleton group
* DG01488  Cephem
* DG01775  Second-generation cephalosporin

The drug described above: Cefmetazole (USP/INN)
KEGG drug D00910

Classification:
* Anatomical Therapeutic Chemical (ATC) classification > J ANTIINFECTIVES FOR SYSTEMIC USE > J01 ANTIBACTERIALS FOR SYSTEMIC USE > J01D OTHER BETA-LACTAM ANTIBACTERIALS > J01DC Second-generation cephalosporins > J01DC09 Cefmetazole
* Drug groups > Antibacterial > DG01710  beta-Lactam antibiotic > DG01714  Cephalosporin skeleton group > DG01488  Cephem > DG00565  Cefmetazole
* Drug groups > Antibacterial > DG01775  Second-generation cephalosporin > DG00565  Cefmetazole
* Antimicrobials > Antibacterials > Cell wall biosynthesis inhibitor, beta-lactam > Second-generation cephalosporin

Comment:
* Same as: C08103
* ATC code: J01DC09
* Chemical structure group: DG00565
* Product (DG00565): D00911<JP>

Cross-references:
* CAS: 56796-20-4
* PubChem: 7847973
* ChEBI: 3489
* PDB-CCD: 4KO[PDBj]
* LigandBox: D00910
* NIKKAJI: J14.542D
